Complex: YnjBCD ABC transporter complex
Organism: Escherichia coli K-12
Complex Portal accession: CPX-4465
Assembly: Heteropentamer

ATP-binding cassette (ABC) transporter of unknown ligand specificity. Member of the ATP-binding cassette (ABC) superfamily of transporters, prokaryote-type (PK-type) subfamily.

Properties: ATP-binding cassette (ABC) transporters are integral membrane proteins that actively transport molecules across the lipid membrane against a concentration gradient, using the energy derived from the hydrolysis of ATP. ABC transporters are composed of two transmembrane domains (TMDs) which are the integral membrane proteins and two nucleotide binding domain (NBDs) proteins associated with the TMDs on one side of the membrane. The TMDs form the transport channel and consist of several membrane-spanning alpha-helices. The NBDs bind and hydrolyse ATP. ATP binding induces conformational changes in the NBDs, forcing them into closer contact and forming the characteristic nucleotide sandwich dimer. This then causes a conformational change in the TMDs which results in the opening of the transport channel. The PK-type ABC transporters are importers that require additional periplasmic binding proteins to recruit substrates from the extracellular space and deliver them to the core transporter. Typically each component in PK-type ABC transporters is a separate protein, arising from an individual gene in an operon coding for the complete transporter.

Gene Ontology: ATP binding (GO:0005524); transmembrane transport (GO:0055085); ATPase-coupled transmembrane transporter activity (GO:0042626); ATP-binding cassette (ABC) transporter complex, substrate-binding subunit-containing (GO:0055052); membrane (GO:0016020)

Components:
ynjB (Protein YnjB, UniProt P76223), 1 copy
ynjC (Inner membrane ABC transporter permease protein YnjC, UniProt P76224), 2 copies
ynjD (Uncharacterized ABC transporter ATP-binding protein YnjD, UniProt P76909), 2 copies

EC: 3.6.3
Evidence: biological system reconstruction evidence based on inference from background scientific knowledge used in manual assertion (ECO:0005547)
References: PMID 18634750